TECPR1: innate immunity interactions
Curated in InnateDB. Organism: Homo sapiens.

- Complex of 4 interactors (physical association). anti tag coimmunoprecipitation, epithelial cell, embryonic kidney cell line, PMID 21575909
- TECPR1 interacts with ATG5 (physical association). anti tag coimmunoprecipitation, epithelial cell, embryonic kidney cell line, PMID 20562859; affinity chromatography technology, PMID 20562859; two hybrid, PMID 21575909; affinity chromatography technology, PMID 22342342
- TECPR1 interacts with KIAA0226 (physical association). anti tag coimmunoprecipitation, epithelial cell, embryonic kidney cell line, PMID 21575909
- TECPR1 physically interacts with ATG5 (physical interaction). pull down, PMID 21575909
- WIPI2 interacts with TECPR1 (physical association). anti tag coimmunoprecipitation, epithelial cell, embryonic kidney cell line, PMID 21575909